iAB_RBC_283: Miscellaneous
Organism: Homo sapiens
1 reaction and 3 genes.

reaction | equation | compartment | EC | gene rule | PMID
HCO3E: HCO3 equilibration reaction | CO2 + H2O <-> H+ + Bicarbonate | cytosol | 4.2.1.1 | CA1 [Ca1_AT1] or CA2 [Ca2_AT1] or CA3 [Ca3_AT1] | -

Genes: CA1, CA2, CA3